Glutathione metabolism
Parkinson's Disease Map. Organism: Homo sapiens.

Reactions and influences:
1. L-glutamic acid => L-glutamic acid (transport; catalysed by SLC7A11 [astrocyte]; PMID 24145751)
2. cysteine => cysteine [astrocyte] (transport; catalysed by SLC7A11 [astrocyte], SLC3A2 [astrocyte]; PMID 22369136, 24145751, 23025925)
3. cysteine [astrocyte] => L-cysteine [astrocyte] (PMID 24145751, 23025925)
4. L-cysteine [astrocyte] + L-glutamic acid [astrocyte] => yGluCys [astrocyte] (catalysed by GCLM [astrocyte], GCLC [astrocyte]; PMID 24145751, 23025925)
5. yGluCys [astrocyte] + glycine [astrocyte] => glutathione [astrocyte] (catalysed by GSS [astrocyte]; PMID 23025925, 24145751)
6. glutathione [astrocyte] => CysGly [astrocyte] (catalysed by GGT1 [astrocyte]; PMID 24145751, 23025925, 21593323, 23201762, 11746430)
7. glutathione [astrocyte] => glutathione [astrocyte] (transport; catalysed by ABCB1 [astrocyte]; PMID 24145751, 23025925, 21593323, 18400456)
8. CysGly [astrocyte] => L-cysteine (catalysed by ANPEP [neuron]; PMID 21593323, 23201762, 11746430)
9. L-cysteine => L-cysteine [neuron] (transport; catalysed by SLC1A1 [neuron]; PMID 23025925, 24145751, 21593323, 23201762)
10. L-cysteine [neuron] + L-glutamic acid [neuron] => yGluCys [neuron] (catalysed by GCLC [neuron], GCLM [neuron]; PMID 24145751, 23025925)
11. yGluCys [neuron] + glycine [neuron] => glutathione [neuron] (catalysed by GSS [neuron])
12. glutathione [neuron] + paraquat [neuron] => Paraquat-SG (paraquat:glutathione) [neuron] (catalysed by 2xGSTP1 {active} [neuron]; PMID 23665395)
13. glutathione [neuron] + generic protein {oxidized} [neuron] => generic protein {S-glutathione} [neuron] (association; catalysed by 2xGSTP1 {active} [neuron]; PMID 22540427, 23665395, 21351850, 22066468, 18400456)
14. glutathione [neuron] activates GSH/GSSG ratio (glutathione:glutathione disulfide) [neuron] (PMID 24145751, 23025925)
15. glutathione [neuron] + electrophile [neuron] => electrophile-SG (glutathione:electrophile) [neuron] (PMID 18400456)
16. glutathione [neuron] + MPP+ [neuron] => MPP-SG (MPP+:glutathione) [neuron] (association; catalysed by 2xGSTP1 {active} [neuron]; PMID 23665395)
17. glutathione [neuron] + electrophile [neuron] => electrophile-SG (glutathione:electrophile) [neuron] (catalysed by 2xGSTP1 {active} [neuron]; PMID 23665395)
18. glutathione [neuron] => glutathione disulfide [neuron] (requires ROS/RNS [neuron]; PMID 24145751, 23025925)
19. Paraquat-SG (paraquat:glutathione) [neuron] => Paraquat-SG (glutathione:paraquat) (uncertain step; catalysed by drug transmembrane transporter activity [neuron]; PMID 24145751, 18786560)
20. generic protein {S-glutathione} [neuron] => generic protein (uncertain step; catalysed by drug transmembrane transporter activity [neuron]; PMID 24145751, 18786560)
21. generic protein {S-glutathione} [neuron] => generic protein [neuron] + glutathione disulfide [neuron] (dissociation; catalysed by GLRX [neuron], TXN [neuron], GLRX2 [neuron]; PMID 24145751, 21351850, 22066468, 18400456, 22530666, 17098212, 18331844)
22. glutathione disulfide [neuron] + NADPH [neuron] => glutathione [neuron] + NADP(+) [neuron] (catalysed by GSR [neuron]; PMID 24145751, 23025925)
23. glutathione disulfide [neuron] inhibits GSH/GSSG ratio (glutathione:glutathione disulfide) [neuron] (PMID 23025925, 24145751)
24. generic protein [neuron] => generic protein {oxidized} [neuron] (requires ROS/RNS [neuron]; PMID 22540427, 24145751)
25. generic protein {oxidized} [neuron] + TXN [neuron] => generic protein [neuron] + TXN {oxidized} [neuron] (PMID 22066468)
26. generic protein {oxidized} [neuron] => (degraded) (requires ROS/RNS [neuron]; PMID 22540427)
27. electrophile-SG (glutathione:electrophile) [neuron] => electrophile-SG (electrophile:glutathione) (uncertain step; catalysed by drug transmembrane transporter activity [neuron]; PMID 24145751, 18786560)
28. MPP-SG (MPP+:glutathione) [neuron] => MPP-SG (MPP+:glutathione) (transport; catalysed by drug transmembrane transporter activity [neuron]; PMID 24145751, 18786560)
29. cysteine [blood vessel] => cysteine [endothelial cell] (transport; catalysed by SLC7A11 [blood vessel]; PMID 22369136, 24145751, 23201762)
30. cysteine [endothelial cell] => cysteine (transport; catalysed by SLC7A5 [endothelial cell]; PMID 22369136, 24145751, 23201762)
31. MPTP [astrocyte] => MPP+ [astrocyte] (catalysed by FAD:MAOB [mitochondrion]; PMID 15790530)
32. MPP+ [astrocyte] => MPP+ (transport; PMID 15790530)
33. MPP+ => MPP+ [neuron] (transport; catalysed by SLC6A3 [neuron]; PMID 15790530)
34. MPP+ [neuron] inhibits SLC1A1 [neuron] (PMID 18093171)
35. MPP+ [neuron] inhibits complex I [mitochondrial matrix] (PMID 15790530)
36. ROS/RNS [neuron] inhibits SLC1A1 [neuron] (PMID 9745361, 24145751, 18093171)
37. MPTP [blood vessel] => MPTP [astrocyte] (transport; PMID 15790530)

Genes: MAOB, SLC6A3, ANPEP, GSTP1, SLC7A5, GCLM, SLC3A2, GCLC, GSS, SLC7A11, GGT1, GLRX, GSR, TXN, GLRX2, SLC1A1, ABCB1

Small molecules and drugs: glutathione, glutathione disulfide, MPP+, paraquat, electrophile, FAD, yGluCys, L-cysteine, MPTP, cysteine, glycine, NADP(+), L-glutamic acid, ROS/RNS, NADPH, CysGly

Outcomes and processes: drug transmembrane transporter activity